BMP4 signaling pathway (Human)
Organism: Homo sapiens
Type: Gene Ontology causal activity model

Activities:
1. cytokine activity, enabled by BMP4 [direct assay: PMID 14749725]
   input: BMPR2 [PMID 29212066]
   occurs in: extracellular region [PMID 28586644]
   part of: BMP signaling pathway (part of stem cell differentiation) [PMID 17244894]
   directly positively regulates (+) step 2 (BMPR2 activin receptor activity, type II) [direct assay: PMID 14749725]

2. activin receptor activity, type II, enabled by BMPR2 [direct assay: PMID 19366699]
   occurs in: plasma membrane [PMID 25187962]
   part of: BMP signaling pathway (part of stem cell differentiation) [PMID 17992660]
   directly positively regulates (+) step 3 (BMPR1A transforming growth factor beta receptor activity, type I) [direct assay: PMID 19366699]

3. transforming growth factor beta receptor activity, type I, enabled by BMPR1A [direct assay: PMID 9136927]
   input: SMAD1 [PMID 9136927]
   occurs in: plasma membrane [PMID 15657086]
   part of: BMP signaling pathway (part of stem cell differentiation) [PMID 12065756]
   directly positively regulates (+) step 6 (SMAD1 DNA-binding transcription factor activity, RNA polymerase II-specific) [direct assay: PMID 9136927]; step 5 (SMAD5 DNA-binding transcription factor activity, RNA polymerase II-specific) [direct assay: PMID 9136927]; step 4 (SMAD9 DNA-binding transcription factor activity, RNA polymerase II-specific) [direct assay: PMID 9136927]

4. DNA-binding transcription factor activity, RNA polymerase II-specific, enabled by SMAD9 [biological aspect of ancestor: GO_REF:0000033]
   occurs in: nucleus [GO_REF:0000024]
   part of: BMP signaling pathway (part of stem cell differentiation) [GO_REF:0000024]

5. DNA-binding transcription factor activity, RNA polymerase II-specific, enabled by SMAD5 [biological aspect of ancestor: GO_REF:0000033]
   occurs in: nucleus [PMID 9759503]
   part of: BMP signaling pathway (part of stem cell differentiation) [GO_REF:0000024]

6. DNA-binding transcription factor activity, RNA polymerase II-specific, enabled by SMAD1 [biological aspect of ancestor, direct assay: GO_REF:0000033, PMID 12270938]
   occurs in: nucleus [PMID 8653785]
   part of: BMP signaling pathway (part of stem cell differentiation) [PMID 8653785]

Gene products: BMP4, BMPR1A, BMPR2, SMAD1, SMAD5, SMAD9